Caption: Non-oxidative and oxidative pathways of carbohydrate metabolism. A. The non-oxidative pathway of glycolysis. Glucose is converted to glucose-6-phosphate (glucose-6-P) which may be used as a substrate in the pentose phosphate pathway for pyrimidine synthesis, or continue down glycolysis to be converted to pyruvate. Lactate may be formed from pyruvate under anaerobic conditions. Dietary fructose is converted to fructose-1-phosphate, which then enters glycolysis through production of dihydroxyacetone phosphate (DHAP). B. Pyruvate enters the oxidative steps of the tricarboxylic acid cycle (TCA) to produce acetyl CoA via pyruvate dehydrogenase or oxaloacetate through pyruvate carboxylase.
Paper: Acute metabolic responses to high fructose corn syrup ingestion in adolescents with overweight/obesity and diabetes. Mary E. Patterson, et al. J Nutr Intermed Metab. 2018 Dec;14:1-7. PMC6497393, F2
Pathway figure: Non-oxidative and oxidative pathways of carbohydrate metabolism
